OTUD7A
Organism: Homo sapiens
Identifier: Q8TE49
Protein name: OTU domain-containing protein 7A

Regulation collected from pathway and interaction resources:
- AR (Androgen receptor) regulates transcription of OTUD7A [HTRIdb; PMID 20610535]

Intercellular roles and location: intracellular